Pathway: CTP biosynthesis via de novo pathway
Organism: Methylibium petroleiphilum (strain ATCC BAA-1232 / LMG 22953 / PM1)

Class: Pyrimidine metabolism

Sub-pathway: UDP from UMP (UMPK route)
Step 1 of 1: Uridylate kinase, gene pyrH (Mpe_A1977), UniProt A2SH96, EC 2.7.4.22
  UMP + ATP = UDP + ADP [RHEA:24400]
  Regulation: Inhibited by UTP.
  Location: Cytoplasm
  Evidence for the pathway: by sequence model
